C1a-C4a:*-O4a:C1b-C1b
KEGG reaction class RC03223 (atom-type changes at the reaction centre, the different atoms and the matched atoms)

[Substrate-product pairs]
* 5-O-beta-D-Mycaminosyltylactone / 20-Oxo-5-O-beta-mycaminosyltylactone

[Reactions]
* 5-O-beta-D-Mycaminosyltylactone + 2 NADPH + 2 Oxygen + 2 H+ <=> 20-Oxo-5-O-beta-mycaminosyltylactone + 2 NADP+ + 3 H2O (R06449)

[Pathways]
* Biosynthesis of 12-, 14- and 16-membered macrolides (rn00522)
* Metabolic pathways (rn01100)
* Biosynthesis of secondary metabolites (rn01110)

[Orthologs]
* cytochrome P450 TylI (K15992)
